Zearalenone
Salmo salar, Comparative Toxicogenomics Database, MeSH D015025

Zearalenone binds to protein:
- ESR1 (PMID 11944962)
